phenyl biguanide
organism not stated, Comparative Toxicogenomics Database, MeSH C008846

Interactions in context:
- phenyl biguanide binds to and results in increased activity of HTR3A protein (PMID 21414306)
